NTN1
Organism: Homo sapiens

Complexes listed under this subunit:
- NTN1, DCC [PDB; PDB:4urt]
- NTN1, DRAXIN [PDB; PDB:6fkq]